Reaction: a plasma retinol-binding protein + all-trans-retinol = an all-trans-retinol-(plasma-retinol-binding-protein)
Not balanced or not checked.

The same reaction in each source database:
- MetaCyc: all-trans-retinol + a plasma retinol-binding protein <=> an all-trans-retinol-(plasma-retinol-binding-protein)
- ModelSEED: Retinol + Retinol-Binding-Proteins = RPB-Retinol

Names: RXN-12549.c

Source identifiers: MetaCyc RXN-12549, ModelSEED rxn22991
MetaNetX MNXR117626
